sep02060 in Staphylococcus epidermidis ATCC 12228
Subsystem of Genome-scale metabolic model of Staphylococcus epidermidis ATCC 12228 (BioModels MODEL2012220002), a genome-scale metabolic model of Staphylococcus epidermidis ATCC 12228. It holds 8 reactions and 12 genes.

reaction | equation | compartment | EC | gene rule | PMID
ACGApts: N-Acetyl-D-glucosamine transport via PEP:Pyr PTS | Phosphoenolpyruvate [cytosol] + N-Acetyl-D-glucosamine [extracellular space] => N-Acetyl-D-glucosamine 6-phosphate [cytosol] + Pyruvate [cytosol] | several | - | NP_764958.1 or (NP_764336.1 and NP_764337.1) | -
FRUpts: D-fructose transport via PEP:Pyr PTS | Phosphoenolpyruvate [cytosol] + D-Fructose [extracellular space] => D-Fructose 1-phosphate [cytosol] + Pyruvate [cytosol] | several | - | NP_764027.1 or (NP_764336.1 and NP_764337.1) | -
FRUK: Fructose-1-phosphate kinase | ATP + D-Fructose 1-phosphate => ADP + D-Fructose 1,6-bisphosphate + H+ | cytosol | 2.7.1.56 | NP_764026.1 | -
GLCpts: D-glucose transport via PEP:Pyr PTS | Phosphoenolpyruvate [cytosol] + D-Glucose [extracellular space] => D-Glucose 6-phosphate [cytosol] + Pyruvate [cytosol] | several | - | (NP_764336.1 and NP_764337.1) or (NP_764670.1 and NP_765657.1) | -
LACpts: Lactose transport via PEP:Pyr PTS | Phosphoenolpyruvate [cytosol] + Lactose [extracellular space] => Pyruvate [cytosol] + Lactose-6-phosphate [cytosol] | several | - | NP_765337.1 and NP_765338.1 | -
MALTpts: Maltose transport via PEP:Pyr PTS | Phosphoenolpyruvate [cytosol] + Maltose [extracellular space] => Maltose 6'-phosphate [cytosol] + Pyruvate [cytosol] | several | - | NP_764336.1 and NP_764337.1 and NP_765452.1 | -
SUCpts: Sucrose transport via PEP:Pyr PTS | Phosphoenolpyruvate [cytosol] + Sucrose [extracellular space] => Pyruvate [cytosol] + Sucrose 6-phosphate [cytosol] | several | - | NP_765514.1 or (NP_764336.1 and NP_764337.1) or (NP_764336.1 and NP_764337.1 and NP_765445.1) | -
TREpts: Trehalose transport via PEP:Pyr PTS | Phosphoenolpyruvate [cytosol] + Trehalose [extracellular space] => Pyruvate [cytosol] + Alpha,alpha'-Trehalose 6-phosphate [cytosol] | several | 2.7.1.69 | NP_764336.1 and NP_764337.1 | -

Genes: NP_764958.1, NP_764336.1, NP_764337.1, NP_764026.1, NP_764027.1, NP_764670.1, NP_765657.1, NP_765337.1, NP_765338.1, NP_765452.1, NP_765514.1, NP_765445.1